Succinate Accumulation leads to Increase, DNA methyltransferase inhibition
Key event relationship 3303, AOP-Wiki
Upstream event: Succinate Accumulation
Downstream event: Increase, DNA methyltransferase inhibition

Part of:
- Succinate dehydrogenase inactivation leads to cancer by promoting EMT (AOP 474)